Reclazepam (USAN/INN)
KEGG drug D05710

Properties:
Formula: C18H13Cl2N3O2
Exact mass: 373.0385
Mol weight: 374.22

Efficacy:
Sedative-hypnotic

Interactions:
Drug interaction

Class:
Neuropsychiatric agent
DG01835  Benzodiazepine sedative-hypnotics

Classification:
Drug groups > Neuropsychiatric agent > DG01835  Benzodiazepine sedative-hypnotics

Comment:
Benzodiazepine derivative

Cross-references:
CAS: 76053-16-2
PubChem: 47207371
LigandBox: D05710
J-GLOBAL: J33.140F
